Organism: Stutzerimonas stutzeri (Pseudomonas stutzeri)

Sub-pathway: phenylpyruvate from prephenate
Step 1 of 1: Bifunctional chorismate mutase/prephenate dehydratase, gene pheA, UniProt P27603, EC 5.4.99.5, 4.2.1.51
  chorismate = prephenate [RHEA:13897] PMID:1919506
  prephenate + H(+) = 3-phenylpyruvate + CO2 + H2O [RHEA:21648] PMID:1919506
  Location: Cytoplasm
  Function: Catalyzes the Claisen rearrangement of chorismate to prephenate and the decarboxylation/dehydration of prephenate to phenylpyruvate.
  Evidence for the pathway: curator inference

Pathway: L-phenylalanine biosynthesis (amino-acid biosynthesis) in Stutzerimonas stutzeri (Pseudomonas stutzeri).
